MNXR164522: reaction in the MetaNetX namespace

Reaction: H(+) (MNXM1) + acetate (MNXM26) + dehydrosecodine (MNXM748352) = dihydroprecondylocarpine acetate (enamine form) (MNXM819153)
Mass and charge balanced.
Compounds:
- H(+) (MNXM1; mnx:PROTON), H, charge 1, SMILES [H+]
- acetate (MNXM26; chebi:30089), C2H3O2, charge -1, SMILES CC(=O)[O-]
- dehydrosecodine (MNXM748352; chebi:146237), C21H25N2O2, charge 1, SMILES C=C(C(=O)OC)C1=C(CC[NH+]2C=C(CC)C=CC2)C2=C(C=CC=C2)N1
- dihydroprecondylocarpine acetate (enamine form) (MNXM819153; chebi:230485), C23H29N2O4, charge 1, SMILES CCC1=C[NH+]2CCC3=C(NC4=C3C=CC=C4)[C@@](COC(C)=O)(C(=O)OC)[C@H]1CC2

The same reaction in each source database:
- MetaCyc RXN-19973: dihydroprecondylocarpine acetate (enamine form) => dehydrosecodine + acetate + H+
- Rhea 81303: dihydroprecondylocarpine acetate (enamine form) = dehydrosecodine + acetate + H(+)
